LPS-TLR4 mediated signal transduction pathway
An examination of the LPS-TLR4 immune response through the analysis of molecular structures and protein–protein interactions. Ruiqin Luo, et al. Cell Commun Signal. 2025;23(NA). PMC11921546, F2

LPS-TLR4 mediated signal transduction pathway. A In the MyD88-dependent signaling pathway, LPS stimulation triggers TLR4-MD-2 complex recruitment of MyD88 and TIRAP through its TIR domain, forming a signaling platform. This platform subsequently recruits IRAKs, TRAF6, TABs, and TAK1, completing the signal transduction cascade that activates AP-1 and NF-κB, leading to macrophage M1 polarization and subsequent inflammatory factor release. B In the MyD88-independent pathway, LPS stimulation induces TLR4-MD-2 complex endocytosis mediated by the CD14-ITAM-Syk-PLCγ2 complex and calcium influx, forming an endosome. This endosome recruits TRAM, TRIF, TRAF3, TANK, IKBKG, IKBKE, and TBK1, completing the signal transduction cascade that activates NF-κB and IRFs, ultimately mediating type-I IFN production

Possible Homo sapiens genes, matched automatically to the figure's text: LBP, CD14, TLR4, SYK, MYD88, IRAK1, IRAK4, IRAK2, TRAF6, TAB1, SIL1, TRAF3, TANK, TBK1, TRPM7
